Curated chemical-gene interactions, Comparative Toxicogenomics Database
Organism: Xenopus laevis

The compound results in increased expression of mRNA:
- BMP7, CASP7.L, CCNB1, CCND2, CDC7, CDK1, CHRNA1, CNN2, CRABP2, CSTF2.L, DNASE1L3, DNMT1, DPEPE.L, EBF2.L, GLUL, HSP30, HSP70, HTR1A, ID2, INA, ITPR1, MMP2, MOS, MTA2, NCOA2, NPR2, OTC, POU3F4, PPARB, PPARG, REST, TMEFF1, TRIP4, TSHB, VDR (PMID 17403546)
- BCL2L1, COX1, FOXD1, MYF5, NEDD8 (PMID 17399805)
- KLF9.S, THRA, THRB (PMID 16289343)
- DIO3, KLF9.L (PMID 36768911)
- THRA.L (PMID 23112079)

The compound results in decreased expression of mRNA:
- ADORA1, BMP7, CALB1, CASP1.L, CASP3, CGA.S, CORO1C, CRHR2, CRYBA1, CYTB, DNMT1, FOXD1, FOXG1B, FTH1, GAP43, ID2, LMO3.S, MAP2K1, MAP2K3, MMP2, MOS, MT4, NCOA2, NME2.L, NPR3, ODC1, PIK3CA, PITX1, REST, THDL18.S, TMEFF1, TPM4.S, TSHB, ZIC2 (PMID 17403546)
- ARNT2.S, CNTN4.S, DIO1, MYO9B.S, PLPPR4.S, SIN3A.S, SLC16A2, TSHB.S (PMID 36768911)

The compound affects the expression of mRNA:
- CCN2.L, CCNA2, CNTN1, COL2A1, CSNK1A1, CSNK1E, DLX2, EPC1, HDAC1.L, HMGB1, LDHA.L, NEDD8, NR2F1, NR3C2, POU2F1, PSMA2, UBE2I (PMID 17403546)
- MECP2.S (PMID 36768911)

Effects on cell and tissue processes:
- the compound results in increased cell population proliferation, in Head (PMID 36768911)
- the compound results in decreased locomotion involved in locomotory behavior (PMID 36768911)
- [bifenthrin results in increased negative regulation of thyroid hormone generation] which results in decreased abundance of the compound, in Tissues (PMID 31276910)
- [2-(4-(6-chloro-1,3-benzoxazol-2-yloxy)phenoxy)-2'-fluoro-N-methylpropionanilide affects thyroid hormone metabolic process] which results in decreased abundance of the compound (PMID 34126306)
- [Iopanoic Acid affects thyroid hormone metabolic process] which affects the abundance of the compound, in Thyroid Gland (PMID 35179606)
- [triadimefon affects thyroid hormone metabolic process] which results in decreased abundance of the compound, in Thyroid Gland (PMID 31743868)
- [triadimefon metabolite affects thyroid hormone metabolic process] which results in decreased abundance of the compound, in Thyroid Gland (PMID 31743868)

Compound: Thyroxine (MeSH D013974)
